# Azatadine H1-Antihistamine Blood Vessel Constriction Action Pathway (SMP0174986, PW176673)

Organism: Homo sapiens
Category: Metabolite Pathway / Drug Action

## Description
Clemastine is a H1-antihistamine. H1-antihistamines interfere with the agonist action of histamine at the H1 receptor and are administered to attenuate inflammatory process in order to treat conditions such as allergic rhinitis, allergic conjunctivitis, and urticaria. H1-antihistamines act on H1 receptors in T-cells to inhibit the immune response, in blood vessels to constrict dilated blood vessels, and in smooth muscles of lungs and intestines to relax those muscles. Allergies causes blood vessel dilation which causes swelling (edema) and fluid leakage. Clemastine inhibits the H1 histamine receptor on blood vessel endothelial cells. This normally activates the Gq signalling cascade which activates phospholipase C which catalyzes the production of Inositol 1,4,5-trisphosphate (IP3) and Diacylglycerol (DAG). Because of the inhibition, IP3 doesn't activate the release of calcium from the sarcoplasmic reticulum, and DAG doesn't activate the release of calcium into the cytosol of the endothelial cell. This causes a low concentration of calcium in the cytosol, and it, therefore, cannot bind to calmodulin. Calcium bound calmodulin is required for the activation of the calmodulin-binding domain of nitric oxide synthase. The inhibition of nitric oxide synthesis prevents the activation of myosin light chain phosphatase. This causes an accumulation of myosin light chain-phosphate which causes the muscle to contract and the blood vessel to constrict, decreasing the swelling and fluid leakage from the blood vessels caused by allergens.

## Proteins
Protein kinase C alpha type (PRKCA, P17252); Histamine H1 receptor (HRH1, P35367); Nitric oxide synthase, endothelial (NOS3, P29474); Voltage-dependent P/Q-type calcium channel subunit alpha-1A (CACNA1A, O00555); Voltage-dependent L-type calcium channel subunit beta-1 (CACNB1, Q02641); Voltage-dependent calcium channel subunit alpha-2/delta-2 (CACNA2D2, Q9NY47); Inositol 1,4,5-trisphosphate receptor type 1 (ITPR1, Q14643); Myosin light chain 3 (MYL3, P08590); Calmodulin-1 (CALM1, P0DP23); Myosin light chain kinase, smooth muscle (MYLK, Q15746); Phospholipase; Calmodulin

## Genes in the diagram
GNAQ, PLCB1, PPP1CB

## Compounds and other labels in the diagram
Activation; Azatadine; Calcium; Citrulline; diacylglycerol; FAD; Flavin Mononucleotide; Histamine; Hydrogen Ion; Inhibition; Inositol 1,4,5-trisphosphate; L-Arginine; Magnesium; Manganese; NADP; NADPH; Nitric oxide; Oxygen; Phosphatidylinositol 4,5-bisphosphate; Protein; Tetrahydrobiopterin; Water

## References
PMID 22035879, PMID 7913608, PMID 2174351, PMID 11752352, PMID 2890562, PMID 6701456, PMID 1678430, PMID 4074605, PMID 6449094, PMID 29126136, PMID 6385987, PMID 7925473, PMID 12508121, PMID 3417683, PMID 3357795, PMID 2789520, PMID 11118617